The Round Window Membrane (RWM) Family (TC 1.I.4)
=================================================

Transporter Classification Database family. Class 1: Channels/Pores; subclass 1.I: Membrane-bounded Channels.

The Round Window Membrane (RWM) Family

The round window is one of the two openings into the cochlea from the middle ear. The round window membrane (RWM) vibrates with an opposite phase to acoustic vibrations entering the cochlea through the stapes at the oval window, another opening of the cochlea to the middle ear. The RWM is the most common entryway for local drug and gene delivery into the inner ear (Zhang et al. 2016), but its permeability can change the treatment outcome. Various types of nanoparticles have been used for gene (Jero et al. 2001) and drug (Yang et al. 2018) delivery. The ultrastructure of the RWMs of humans, monkeys, felines, and rodents discloses three basic layers: an outer epithelium, a middle core of connective tissue, and an inner epithelium (Goycoolea and Lundman 1997). Interspecies variations are mainly in terms of thickness, being thinnest in rodents and thicker in humans. Morphologic evidence suggests that the layers of the round window participate in absorption and secretion of substances to and from the inner ear, and that the entire membrane could play a role in the defense system of the ear. Different substances, including antibiotics, local anesthetics, and tracers such as cationic ferritin, horseradish peroxidase, and 1 mu latex microspheres, are placed in the middle ear side traverse the membrane. Cationic ferritin and 1 micron microspheres placed in perilymph become incorporated by the inner epithelial cells of the membrane. Permeability is selective; factors include size, concentration, liposolubility, electrical charge, and thickness of the membrane. Passage of substances through the RWM is by different pathways, the nature of which is seemingly decided at the outer epithelium of the round window membrane (Goycoolea and Lundman 1997). The application of liposomes to inner ear drug delivery has been reviewed (Mohammadian et al. 2017).

The round window membrane (RWM) is permeable to certain biological substances because they can pass through the RWM (Juhn et al. 1989). They have the potential to cause inner ear damage, leading to functional disturbances. The RWM is permeable to water, and the existence of osmotically active substances in the middle ear cavity can induce an alteration of inner ear fluid osmolality, leading to membrane displacement. However, several limiting factors exist that prevent free passage of substances from the middle ear to the inner ear. These include the morphological barrier of the three-layered RWM, the molecular weight of the substances, and the nature and concentration of substances in the middle ear cavity. The degree and duration of the inflammation in the middle ear cavity, as well as the morphological integrity of the RWM, also play an important role in controlling the passage of noxious substances into the inner ear. Further characterization of the factors involved in RWM permeability, and clarification of the mechanisms of the inner ear damages caused by substances passing into the inner ear through the RWM, will be necessary for an understanding of the inner ear dysfunction caused by middle ear inflammation (Juhn et al. 1989).

The round-window membrane (RWM) is extremely thin and is the only soft-tissue barrier between the middle ear and the inner ear (Hellström et al. 1997). Under inflammatory conditions of the middle ear, the various layers of the triple-layered RWM undergo characteristic changes parallel to the changes of the middle-ear mucosa. Bacterial products, exo- and endotoxins from bacteria, invading the middle ear may result in inflammatory changes in the inner ear, followed by damage to inner-ear function. Hellström et al. 1997 summarized experimental and clinical observations on bacterial products in interactions between the middle and inner ear, focused on: 1. Bacteria and bacterial products in an inflamed middle ear that may influence inner-ear function; 2. RWM structure and RWM permeability under the influence of bacteria and bacterial products, and 3. Morphological and functional inner-ear effects of bacterial infection of the middle ear.

Lin et al. 2019 demonstrated an approach using ultrasound-aided microbubble (USMB) cavitation to enhance the permeability of the RWM, and they investigated the safety of USMB exposure and the association between temporal changes in RWM permeability and ultrastructure. Guinea pigs were divided into two treatment groups, a control group receiving round window soaking (RWS) with MBs and a treatment (USM) group undergoing 3 (USM-3) or 5 (USM-5) consecutive USMB exposures (1 min/exposure) at an acoustic intensity of 3 W/cm(2) and 1 MHz frequency. The trans-RWM delivery efficiency of biotin-fluorescein isothiocyanate conjugates, used as permeability tracers, revealed a greater than 7-fold higher delivery efficiency for the USM groups immediately after 3 or 5 exposures than for the RWS group. After 24 h, the delivery efficiency was 2.4-fold higher for the USM-3 group but was 6.6-fold higher for the USM-5 group (and 3.7-fold higher after 48 h), when compared to the RWS group. Scanning electron microscopy images of the RWM ultrastructure revealed USMB-induced sonoporation effects that could include the formation of heterogeneous pore-like openings with perforation diameters from 100 nm to several micrometers, disruption of the continuity of the outer epithelial surface layer, and loss of microvilli. These ultrastructural features were associated with differential permeability changes that depended on the USMB exposure course. Fourteen days after treatment, the pore-like openings had significantly decreased in number, and the epithelial defects were healed, either by cell expansion or by repair by newly migrated epithelial cells. The auditory brainstem response recordings of the animals following the 5-exposure USMB treatment indicated no deterioration in the hearing thresholds at a 2-month follow-up and no significant hair cell damage or apoptosis, based on scanning electron microscopy, surface preparations, and TUNEL assays. USMBs therefore appear to be safe and effective for inner ear drug delivery. The mechanism of enhanced permeability may involve a disruption of the continuity of the outer RWM epithelial layer, which controls transmembrane transport of various substances (Lin et al. 2019).